Text mining of the figure suggests these Homo sapiens genes: HRAS, EGFR, GRB2, FAS, CGAS, RORC, STAT3, JAK2, IRF3, SCRIB, LRP6, CTNNB1, APC, WNT5A, AGK, PTEN, PCSK9

Caption: S-palmitoylation is involved in the regulation of multiple cellular signal transduction pathways. We summarised several crucial and well-established signalling pathways that are under the control of S-palmitoylation. The majority of proteins are subjected to S-palmitoylation at the ER or Golgi by the respective DHHC-PATs. Some protein substrates could traffic from the ER to the Golgi or Golgi to the plasma membrane after being palmitoylated to activate the corresponding signalling cascades (e.g., EGFR pathway, N-Ras/H-Ras pathway, GPCR pathway, AGK-Akt-mTORC1 pathway, STING pathway and LRP6 pathway). In some cases, protein substrates anchor at the original organelle after being palmitoylated. Once S-palmitoylation is blocked, these protein substrates detach from the original organelle to abnormally activate the corresponding signalling pathway (e.g., SCRIB pathway and FLT3-ITD pathway). In addition to regulating protein trafficking, some proteins are protected from degradation in lysosomes after being palmitoylated to further activate the corresponding signalling pathway (e.g., Fas pathway and PD-L1 pathway). In addition, S-palmitoylation can regulate the activation of signalling pathways by regulating protein‒protein interactions (e.g., the PCSK9-PI3K-Akt pathway). Furthermore, some protein substrates are under dynamic palmitoylation-depalmitoylation regulation, abnormally activating signalling pathways by increasing palmitate turnover (e.g., the STAT3 pathway). ER endoplasmic reticulum
Paper: Protein lipidation in health and disease: molecular basis, physiological function and pathological implication. Yuan Yuan, et al. Signal Transduct Target Ther. 2024;9(NA). PMC10940682, F4
Pathway figure: S-palmitoylation is involved in the regulation of multiple cellular signal transduction pathways
